Organism: Shigella dysenteriae serotype 1 (strain Sd197)

Regulator: HTH-type transcriptional repressor PurR, gene purR (SDY_1884), UniProt Q32FB3
  Function: Is the main repressor of the genes involved in the de novo synthesis of purine nucleotides, regulating purB, purC, purEK, purF, purHD, purL, purMN and guaBA expression. PurR is allosterically activated to bind its cognate DNA by binding the purine corepressors, hypoxanthine or guanine, thereby effecting transcription repression.

Pathway: purine nucleotide biosynthesis (purine metabolism) in Shigella dysenteriae serotype 1 (strain Sd197).
